Relations of Homo sapiens PAM16 in Comparative Toxicogenomics Database, through Pathway Commons
This database curates links between chemicals and genes. Its gene-to-gene pairs are inferred by rule, often only because both genes are linked to the same chemical, so the cited papers may not show a direct effect.

PAM16 has its expression controlled by PON1 [PMID 21673326].
PAM16 is affected by atrazine [PMID 22378314]; bisphenol A [PMID 30903817]; cyclosporin A [PMID 25562108]; ethanol [PMID 29432896]; methylmercury chloride [PMID 34089799]; ozone [PMID 35430440]; sunitinib [PMID 31533062]; temozolomide [PMID 31758290]; tris(2-butoxyethyl) phosphate [PMID 29024780]; tunicamycin [PMID 22378314]; urethane [PMID 28818685].